Curated chemical-gene interactions, Comparative Toxicogenomics Database
Organism: Oryctolagus cuniculus

Interactions in context:
- Ethylmaleimide results in decreased uptake of [the compound binds to TF protein] (PMID 8735697)
- [Iron binds to TF protein] inhibits the reaction [[the compound binds to TF protein] which results in increased uptake of the compound] (PMID 8735697)
- [the compound binds to TF protein] which results in increased uptake of the compound (PMID 8735697)
- oxophenylarsine results in decreased uptake of [the compound binds to TF protein] (PMID 8735697)

Effects on cell and tissue processes:
- [Ammonium Chloride results in decreased endosomal lumen acidification] which results in decreased uptake of the compound, in Reticulocytes, Cells, Cultured (PMID 8735697)
- [bafilomycin A1 results in decreased endosomal lumen acidification] which results in decreased uptake of the compound, in Reticulocytes, Cells, Cultured (PMID 8735697)
- [Iron binds to TF protein] inhibits the reaction [[the compound binds to TF protein] which results in increased manganese ion transmembrane transport], in Reticulocytes, Cells, Cultured (PMID 8735697)
- [the compound binds to TF protein] which results in increased manganese ion transmembrane transport, in Reticulocytes, Cells, Cultured (PMID 8735697)
- [Ethylmaleimide results in decreased positive regulation of endocytosis] results in decreased uptake of [the compound binds to TF protein], in Reticulocytes, Cells, Cultured (PMID 8735697)
- [Ethylmaleimide results in decreased positive regulation of endocytosis] which results in decreased uptake of the compound, in Reticulocytes, Cells, Cultured (PMID 8735697)
- [[the compound binds to TF protein] which results in increased positive regulation of endocytosis] which results in increased uptake of the compound, in Reticulocytes, Cells, Cultured (PMID 8735697)
- [oxophenylarsine results in decreased positive regulation of endocytosis] results in decreased uptake of [the compound binds to TF protein], in Reticulocytes, Cells, Cultured (PMID 8735697)
- [oxophenylarsine results in decreased positive regulation of endocytosis] which results in decreased uptake of the compound, in Reticulocytes, Cells, Cultured (PMID 8735697)

Compound: Manganese (MeSH D008345)
